MDK and PTN in ALK signaling

Organism: Homo sapiens
Source: Reactome R-HSA-9851151

Part of: Signaling by ALK

The cytokines pleiotrophin (PTN) and midikine (MDK) were initially proposed to act as ligands for ALK (Stoica et al, 2001; Stoica et al, 2002; reviewed in Wellstein et al, 2012; Winkler et al, 2014; Herradon and Perez-Garcia, 2014). Binding of PTN or MDK to ALK either in cell-free assays or in intact cells was shown to stimulate signaling through IRS, SHC, PLC and PI3K and to support neurite outgrowth, growth and survival (Stoica et al, 2001; Stoica et al, 2002; reviewed in Wellstein et al, 2012; Winkler et al, 2014; Herradon and Perez-Garcia, 2014). The activating effects of PTN and MDK on the ALK receptor were not universally reproducible, however, despite eliciting similar downstream signaling to those with anti-ALK monoclonal antibodies (Mathivet et al, 2007; Moog-Lutz et al, 2005; Motegi et al, 2004; Dirks et al, 2002; Miyake et al, 2002). More recently, ALKAL1 and ALKAL2 have been identified as the physiologically relevant ALK ligands (Zhang et al, 2014; Guan et al, 2015; Reshetnyak et al, 2015; Reshetnyak et al, 2018).
References, PMID: 12122009, 23267434, 17904822, 30061385, 24125182, 26418745, 26630010, 23889475, 12185581, 12115586, 25331893, 15886198, 11278720

Steps, following the curated links (steps without a link are placed after those that make their inputs):

Reaction 1: PTN and MDK bind to PTPRZ
MDK and PTN each bind PTPRZ through the chondroitin sulphate modification on the phosphatase (Maeda et al, 1999; Kuboyama et al, 2016; Ryan et al, 2016). MDK- or PTN-binding promotes oligomerization of the enzyme, inhibiting its catalytic activity (Fukada et al, 2006). Binding of PTN and MDK to PTPRZ therefore results in increased ALK tyrosine phosphorylation and downstream signaling (reviewed in Deuel, 2013; Della Corte et al, 2018).
Inputs: PTN,MDK [extracellular region] + C4S-PTPRZ1 [plasma membrane]
Outputs: (PTN,MDK):PTPRZ [plasma membrane]
Where:
  PTN,MDK = any of MDK, PTN
  C4S-PTPRZ1: with O-xylosyl-L-serine at 637, O-xylosyl-L-serine at 1549, O-xylosyl-L-serine at 1551, O-xylosyl-L-serine at 997
  (PTN,MDK):PTPRZ = complex of PTN,MDK, C4S-PTPRZ1
References, PMID: 26896299, 10212223, 16814777, 27445335, 29455642, 23777859
Followed by: step 2

Reaction 2: (PTN,MDK):PTPRZ oligomerizes
PTN- and MDK-binding to the chondroitin sulphate moieties of PTPRZ promote oligomerization of the phosphatase, possibly by neutralizing the negative charge of the glycan group. Oligomerization of PTPRZ inactivates the enzyme, resulting in the accumulation of tyrosine-phosphorylated ALK and increased ALK-dependent signaling (Fukada et al, 2006; Kuboyama et al, 2016).
Inputs: 6 (PTN,MDK):PTPRZ
Outputs: (PTN,MDK):PTPRZ oligomers
Compartment: plasma membrane
Where:
  (PTN,MDK):PTPRZ oligomers = complex of 6 (PTN,MDK):PTPRZ
References, PMID: 16814777, 27445335

Reaction 3: PTPRZ dephosphorylates ligand-bound ALK dimers
ALK is dephosphorylated by PTPRZ leading to loss of activity (Perez-Pinera et al, 2007).
Some studies suggest that, rather than being canonically activated by direct binding of PTN and MDK, ALK is activated in a ligand-independent manner by the binding of these ligands to PTPRZ (and possibly PTPRB) instead. PTN- and MDK-binding to PTPRZ/B promotes their oligomerization and catalytic inactivation, thus inhibiting the phosphatase activity and allowing the autoactivation of ALK to predominate (Perez-Pinera et al, 2007; Fukada et al, 2006; Maeda et al, 1999; Kuboyama et al, 2016; reviewed in Deuel, 2013). Discrepancies between these two models remain to be worked out.
Inputs: (MDK,PTN) ALK dimer [plasma membrane] + 6 H2O [cytosol]
Outputs: 6 Pi [cytosol] + (PTN,MDK):ALK dimer [plasma membrane]
Catalysed by: C4S-PTPRZ1 [plasma membrane], protein tyrosine phosphatase activity (EC 3.1.3.48)
Negative regulators: (PTN,MDK):PTPRZ oligomers [plasma membrane]
Where:
  (MDK,PTN) ALK dimer = any of MDK:p-7Y ALK dimer, PTN:p-7Y ALK dimer
  MDK:p-7Y ALK dimer = complex of MDK, p-7Y ALK dimer
  p-7Y ALK dimer = complex of 2 p-7Y-ALK
  p-7Y-ALK: with O4'-phospho-L-tyrosine at 1278, O4'-phospho-L-tyrosine at 1282, O4'-phospho-L-tyrosine at 1283, O4'-phospho-L-tyrosine at 1096, O4'-phospho-L-tyrosine at 1359, O4'-phospho-L-tyrosine at 1507, O4'-phospho-L-tyrosine at 1604
  PTN:p-7Y ALK dimer = complex of p-7Y ALK dimer, PTN
  (PTN,MDK):ALK dimer = any of MDK:ALK dimer, PTN:ALK dimer
  MDK:ALK dimer = complex of MDK, ALK homodimer
  ALK homodimer = complex of 2 ALK
  PTN:ALK dimer = complex of PTN, ALK homodimer
References, PMID: 17681947, 10212223, 16814777, 27445335, 23777859
Follows, from another pathway: ALK autophosphorylation (in Signaling by ALK)

Reaction 4: ALK binds ligand pleiotrophin (PTN)
Pleiotrophin (PTN) is a secreted growth factor that induces neurite outgrowth. The receptor tyrosine kinase anaplastic lymphoma kinase (ALK) binds PTN and transduces PTN-mediated signals through RAS, PI3K, PLCG1 and IRS1 (Stoica et al. 2001, Bowden et al. 2002), as well as through GSK3B/CTTNB1 (Yanagisawa et al. 2010).
Inputs: PTN [extracellular region] + ALK [plasma membrane]
Outputs: PTN:ALK [plasma membrane]
Where:
  PTN:ALK = complex of PTN, ALK
References, PMID: 19833155, 11278720, 12107166
Followed by: step 5
Leads on, in another pathway, to: Liganded-ALK dimer binds type I ALK-binding TKIs (in Signaling by ALK)

Reaction 5: ALK:PTN dimerization
Binding of PTN is believed to induce ALK receptor dimerization, similar to other receptor tyrosine kinases (reviewed in Roskoski, 2013; Della Corte et al, 2018). Consistent with this, studies in rat with enforced dimerization of ALK lead to receptor activation, downstream signaling and neurite outgrowth in PC12 cells (Gouzi et al, 2005).
Inputs: PTN:ALK + ALK
Outputs: PTN:ALK dimer
Compartment: plasma membrane
References, PMID: 29455642, 16317043, 23201355
Leads on, in another pathway, to: ALK autophosphorylation (in Signaling by ALK)

Reaction 6: ALK binds ligand midkine (MDK)
ALK receptor tyrosine kinase binds to secreted growth factor midkine (MDK), homologous to pleiotrophin (PTN) (Stoica et al, 2002). MDK activates PI3K signaling (Stoica et al. 2002) and IRS1/NFKB signaling (Kuo et al, 2007) downstream of ALK.
Inputs: MDK [extracellular region] + ALK [plasma membrane]
Outputs: MDK:ALK [plasma membrane]
Where:
  MDK:ALK = complex of MDK, ALK
References, PMID: 12122009, 16878150
Followed by: step 7
Leads on, in another pathway, to: Liganded-ALK dimer binds type I ALK-binding TKIs (in Signaling by ALK)

Reaction 7: ALK:MDK dimerization
Binding of MDK is believed to induce ALK receptor dimerization, similar to other receptor tyrosine kinases (reviewed in Roskoski, 2013; Della Corte et al, 2018). Consistent with this, studies in rat with enforced dimerization of ALK lead to receptor activation, downstream signaling and neurite outgrowth in PC12 cells (Gouzi et al, 2005).
Inputs: MDK:ALK + ALK
Outputs: MDK:ALK dimer
Compartment: plasma membrane
References, PMID: 29455642, 16317043, 23201355
Leads on, in another pathway, to: ALK autophosphorylation (in Signaling by ALK)

Genes (4): ALK, MDK, PTN, PTPRZ1